Organism: Homo sapiens
Source: UniProt family, family

Members (4):
- CASD1, CPED1, PCED1A, PCED1B

Category: PC-esterase